Propoxur
Blattella germanica, Comparative Toxicogenomics Database, MeSH D001074

Propoxur results in decreased activity of protein:
- ACHE (PMID 21268698)
